# hypothetical protein (PA2090)

Organism: Pseudomonas aeruginosa PAO1
Location: Cytoplasmic
General function: oxidation-reduction process
Specific function: oxidoreductase activity, acting on paired donors, with incorporation or reduction of molecular oxygen